MNXR202676: reaction in the MetaNetX namespace

Reaction: (2S)-2-hydroxy-2-(2-methoxyphenyl)acetonitrile = 2-methoxybenzaldehyde + hydrogen cyanide
Mass and charge balanced.
Compounds:
- (2S)-2-hydroxy-2-(2-methoxyphenyl)acetonitrile (MNXM1379821; chebi:197326), C9H9NO2, charge 0, SMILES COC1=CC=CC=C1[C@H](O)C#N
- 2-methoxybenzaldehyde (MNXM14284; chebi:172139), C8H8O2, charge 0, SMILES COC1=C(C=O)C=CC=C1
- hydrogen cyanide (MNXM727657; chebi:18407), CHN, charge 0, SMILES [H]C#N

The same reaction in each source database:
- Rhea 77511: 2-methoxybenzaldehyde + hydrogen cyanide = (2S)-2-hydroxy-2-(2-methoxyphenyl)acetonitrile
